Coenzyme A biosynthesis in Geotalea daltonii (strain DSM 22248 / JCM 15807 / FRC-32) (Geobacter daltonii)

Class: Cofactor biosynthesis

Sub-pathway: CoA from (R)-pantothenate
Step 1 of 5: Type III pantothenate kinase, gene coaX (Geob_2385), UniProt B9LZI6, EC 2.7.1.33
  (R)-pantothenate + ATP = (R)-4'-phosphopantothenate + ADP + H(+) [RHEA:16373]
  Cofactors: NH4(+), K(+)
  Location: Cytoplasm
  Function: Catalyzes the phosphorylation of pantothenate (Pan), the first step in CoA biosynthesis.
  Evidence for the pathway: by sequence model
Step 4 of 5: Phosphopantetheine adenylyltransferase, gene coaD (Geob_3284), UniProt B9M4U3, EC 2.7.7.3
  (R)-4'-phosphopantetheine + ATP + H(+) = 3'-dephospho-CoA + diphosphate [RHEA:19801]
  Cofactors: Mg(2+)
  Location: Cytoplasm
  Evidence for the pathway: by sequence model
